Automatic matches of the figure's words to Homo sapiens gene names (unchecked): LRP6, SMO, GSK3B, CTNNB1, SHH
Automatic matches of the figure's words to Mus musculus gene names (unchecked): Lrp6, Smo, Gsk3b, Ctnnb1, Shh

Caption: SCCs can have LEF1 mutations and hedgehog activity. (A) Genistein, kaempferol, isorhamnetin, baicalein target TCF/β-catenin interactions in the Wnt pathway. (B) Berberine targets Smo in the Hedgehog pathway.
Paper: Therapeutic targeting of oncogenic transcription factors by natural products in eye cancer. Michelle G Zhang, et al. Pharmacol Res. 2018 Mar;129:365-374. PMC6176484, F4
Pathway figure: Therapeutic targeting of oncogenic transcription factors by natural products in eye cancer
